References for The Macrocyclic Solid Nanochannel (MS-NC) Family (TC 1.D.205)
============================================================

Chen, Z., Q. He, X. Deng, J. Peng, K. Du, and Y. Sun. (2023). Engineering solid nanochannels with macrocyclic host-guest chemistry for stimuli responses and molecular separations. Chem Commun (Camb). [Epub: Ahead of Print]